Possible Homo sapiens genes, matched automatically to the figure's text: MAG, MGAT1, MGAT2, MGAT3, MGAT4A, MGAT4B, MGAT4C, MGAT4D, MGAT5, MGAT5B, TMED7, LINC01194, GPAM, REG3A, ASAP2, MRPS30, PAPOLA, PDAP1, TUSC2, ASAP1, DGAT1

Caption: Schematic representation of the role of the HNF4α/miR-467b-3p/GPAT1 pathway in the improvement of NAFLD. There are 2 major pathways for the synthesis of TAG. In the monoacylglycerol (MAG) pathway, predominantly reported in the intestine, monoacylglycerol acyltransferase (MGAT) produces diacylglycerol (DAG) by covalently joining a fatty acyl moiety to MAG. In the glycerol phosphate pathway, which functions in most cells, glycerol-3-phosphate (glycerol-3-P) is acylated sequentially by GPAT and acylglycerol phosphate acyltransferase (AGPAT) to produce LysoPA and phosphatidic acid (PA), respectively. DAG derived from the dephosphorylation of PA becomes TAG. During the development of hepatic steatosis, miR-467b-3p expression decreases in the liver, which leads to the increase of GPAT1 expression and the consequent increase in TAG synthesis. Conversely, up-regulation of miR-467b-3p inhibits hepatic lipid accumulation and ameliorates NAFLD. HNF4α mediates the induction of miR-467b-3p in hepatocytes. Ginger polyphenol, 6-G, promotes HNF4α induction, the up-regulation of miR-467b-3p, and the improvement of steatosis. Therefore, the regulation of the HNF4α/miR-467b-3p/GPAT1 cascade is a potential therapeutic target for the treatment of NAFLD.
Paper: 6-Gingerol Ameliorates Hepatic Steatosis via HNF4α/miR-467b-3p/GPAT1 Cascade. Jiyun Ahn, et al. Cell Mol Gastroenterol Hepatol. 2021;12(4):1201-1213. PMC8445893, F6
Pathway figure: 6-Gingerol Ameliorates Hepatic Steatosis via HNF4A/miR-467b-3p/GPAT1 Cascade
